Folate Metabolism in Synechocystis sp. PCC 6803
Subsystem of iSynCJ816, a genome-scale metabolic model of Synechocystis sp. PCC 6803. It holds 13 reactions and 10 genes.
The model file names no subsystems; reactions are grouped by the subsystem or pathway that their identifiers have in BiGG, VMH, KEGG or MetaCyc, so a group may be only a fragment of its pathway.

1. 2-amino-4-hydroxy-6-hydroxymethyldihydropteridine diphosphokinase (HPPK)
   2 Amino 4 hydroxy 6 hydroxymethyl 7 8 dihydropteridine C7H9N5O2 + ATP C10H12N5O13P3 => 2 Amino 4 hydroxy 6 hydroxymethyl 7 8 dihydropteridine diphosphate C7H8N5O8P2 + AMP C10H12N5O7P + H+  (cytosol)
   Genes: SGL_RS02755
   MetaNetX MNXR138523

2. Dihydropteroate synthase (FOLD3), EC 2.5.1.15
   2 Amino 4 hydroxy 6 hydroxymethyl 7 8 dihydropteridine diphosphate C7H8N5O8P2 + 4-Aminobenzoate => Dihydropteroate + Diphosphate  (cytosol)
   Genes: folP
   MetaNetX MNXR143108

3. 5,10-methylenetetrahydrofolate reductase (NADH) (MTHFR2), EC 1.5.1.20
   2 H+ + 5,10-Methylenetetrahydrofolate + NADH => 5-Methyltetrahydrofolate + NAD+  (cytosol)
   Genes: SGL_RS07805
   Rhea 19822, 19823; KEGG R07168; MetaNetX MNXR101751

4. 5 10 methylenetetrahydrofolatereductase  NADPH (MTHFR3), EC 1.5.1.20
   2 H+ + 5,10-Methylenetetrahydrofolate + NADPH => 5-Methyltetrahydrofolate + NADP+  (cytosol)
   Genes: SGL_RS07805
   Rhea 19817, 19818; KEGG R01224; MetaNetX MNXR101752

5. 5 formethyltetrahydrofolate cyclo ligase (FTHFCL), EC 6.3.3.2
   5-Formyltetrahydrofolate + ATP C10H12N5O13P3 => ADP C10H12N5O10P2 + 5,10-Methenyltetrahydrofolate + Phosphate  (cytosol)
   Genes: SGL_RS04360
   Rhea 10488, 10491; KEGG R02301; MetaNetX MNXR99668

6. Aminomethyltransferase (FOMETRi), EC 2.1.2.10
   5-Formyltetrahydrofolate + H+ <=> H2O + 5,10-Methenyltetrahydrofolate  (cytosol)
   Genes: gcvT
   Rhea 34770, 34769; KEGG R02300; MetaNetX MNXR99614

7. Methenyltetrahydrofolate cyclohydrolase (MTHFC), EC 3.5.4.9, 1.5.1.15
   H2O + 5,10-Methenyltetrahydrofolate <=> 10-Formyltetrahydrofolate + H+  (cytosol)
   Genes: folD
   Rhea 23701, 23700; KEGG R01655; MetaNetX MNXR101748

8. Formyltetrahydrofolate deformylase (FTHFD), EC 3.5.1.10
   10-Formyltetrahydrofolate + H2O => Formate + H+ + 5,6,7,8-Tetrahydrofolate  (cytosol)
   Genes: purU
   Rhea 19833, 19835; KEGG R00944; MetaNetX MNXR99669

9. Formate-tetrahydrofolate ligase (FTHFLi), EC 6.3.4.3
   ATP C10H12N5O13P3 + Formate + 5,6,7,8-Tetrahydrofolate => 10-Formyltetrahydrofolate + ADP C10H12N5O10P2 + Phosphate  (cytosol)
   Rhea 20221, 20223; KEGG R00943; MetaNetX MNXR99672

10. TetrahydrofolateL glutamate gamma ligase  ADP forming (THFGLUS), EC 6.3.2.17
   ATP C10H12N5O13P3 + L-Glutamate + 5,6,7,8-Tetrahydrofolate <=> ADP C10H12N5O10P2 + H+ + Phosphate + Tetrahydrofolyl Glu 2 C24H27N8O9  (cytosol)
   Genes: SGL_RS08710
   KEGG R00942; MetaNetX MNXR143412

11. Methylenetetrahydrofolate dehydrogenase  NAD (MTHFD2i), EC 1.5.1.15
   5,10-Methylenetetrahydrofolate + NAD+ => 5,10-Methenyltetrahydrofolate + NADH  (cytosol)
   Genes: SGL_RS12965
   Rhea 22895, 22893; KEGG R01218; MetaNetX MNXR101750

12. Glycolaldehyde dehydrogenase (GCALDD), EC 1.2.1.21
   Glycolaldehyde + H2O + NAD+ => Glycolate C2H3O3 + 2 H+ + NADH  (cytosol)
   Genes: SGL_RS15360
   Rhea 20004, 20002; KEGG R01333; MetaNetX MNXR100060

13. Methylenetetrahydrofolate dehydrogenase (NADP) (MTHFD), EC 1.5.1.5
   5,10-Methylenetetrahydrofolate + NADP+ => 5,10-Methenyltetrahydrofolate + NADPH  (cytosol)
   Genes: folD
   Rhea 22814, 22813; KEGG R01220; MetaNetX MNXR101749